Organism: Oryza sativa

Steps in order:

1. isopentenyl-diphosphate delta-isomerase
Delta3-isopentenyl-PP is converted to dimethylallyl-PP by enzymatic activity of isopentenyl-diphosphate delta-isomerase.
Equation: IPPP → DMAPP
Compartment: plastid stroma
Enzyme or catalyst: isopentenyl-diphosphate delta-isomerase, isopentenyl-diphosphate delta-isomerase activity (EC 5.3.3.2)
Where:
  IPPP = isopentenyl diphosphate(3-)
  DMAPP = prenyl diphosphate
  isopentenyl-diphosphate delta-isomerase = any of hydrolase (LOC_OS07G36190.1) (Os07g0546000), hydrolase (LOC_OS05G34180.1) (Os05g0413400)
Follows, from another pathway: 1-hydroxy-2-methyl-2-(E)-butenyl 4-diphosphate+NAD(P)H+H+->delta3-isopentenyl-PP+NAD(P)++H2O; cytosol to plastid transport
Leads to: step 2

2. dimethylallyltransferase
Dimethylallyl-PP is converted into geranyl-PP by enzymatic activity of dimethylallyltranstransferase.
Equation: IPPP + DMAPP → PPi + GPP
Compartment: plastid stroma
Enzyme or catalyst: dimethylallyltranstransferase, dimethylallyltranstransferase activity (EC 2.5.1.1)
Where:
  GPP = geranyl diphosphate
  dimethylallyltranstransferase = any of polyprenyl synthetase (LOC_OS06G46450.1) (SPS1), polyprenyl synthetase (LOC_OS01G50760.1) (LOC4324245), polyprenyl synthetase (LOC_OS05G46580.1) (Os05g0543400), polyprenyl synthetase (LOC_OS01G50050.1), polyprenyl synthetase (LOC_OS04G56210.1) (Os04g0657100), polyprenyl synthetase (LOC_OS04G56230.1), dimethylallyltranstransferase (LOC_OS08G09370.1)
Leads to: step 3
Leads on, in another pathway, to: (2E,6E)-farnesyl diphosphate synthase

3. (2E,6E)-farnesyl diphosphate synthase
Geranyl-PP is converted to trans,trans-farnesyl diphosphate by enzymatic activity of (2E,6E)-farnesyl diphosphate synthase.
Equation: IPPP + GPP → PPi + FAPP
Compartment: plastid stroma
Enzyme or catalyst: (2E,6E)-farnesyl diphosphate synthase, (2E,6E)-farnesyl diphosphate synthase activity (EC 2.5.1.10)
Where:
  FAPP = 2-trans,6-trans-farnesyl diphosphate(3-)
  (2E,6E)-farnesyl diphosphate synthase = any of (2E,6E)-farnesyl diphosphate synthetase (LOC_OS07G39270.1) (Os07g0580900), (2E,6E)-farnesyl diphosphate synthase (LOC_OS01G14580.1) (LOC_Os05g14580), polyprenyl synthetase (LOC_OS01G50760.1) (LOC4324245), polyprenyl synthetase (LOC_OS01G50050.1), polyprenyl synthetase (LOC_OS05G46580.1) (Os05g0543400), geranylgeranyl pyrophosphate synthetase (LOC_OS02G44780.1) (Os02g0668100)
Leads to: step 6, step 4, step 5
Leads on, in another pathway, to: 3-phosphoshikimate 1-carboxyvinyltransferase

4. ditrans,polycis-undecaprenyl-diphosphate synthase ((2E,6E)-farnesyl- diphosphate specific)
Trans,trans-farnesyl diphosphate is converted to 2-cis,6-trans,10-trans-geranylgeranyl diphosphate by enzymatic activity of an unknown gene product.
Equation: IPPP + FAPP → 2-cis,6-trans,10-trans-geranylgeranyl diphosphate + PPi
Compartment: plastid stroma
Leads to: step 5

5. di-trans,poly-cis-decaprenylcistransferase
A cis,trans-polyisoprenyln-PP is converted to a cis,trans-polyisoprenyln-PP by enzymatic activity of di-trans,poly-cis-decaprenylcistransferase.
Equation: a cis,trans-polyisoprenyln-PP + IPPP → a cis,trans-polyisoprenyln-PP + PPi
Compartment: plastid stroma
Enzyme or catalyst: di-trans,poly-cis-decaprenylcistransferase, transferase activity, transferring alkyl or aryl (other than methyl) groups (EC 2.5, 2.5.1)
Where:
  di-trans,poly-cis-decaprenylcistransferase = any of dehydrodolichyl diphosphate synthase (LOC_OS07G41680.1) (Os07g0607700), dehydrodolichyl diphosphate synthase (LOC_OS06G07120.1) (Os06g0167400)

6. a trans-polyisoprenyln-PP+delta3-isopentenyl-PP->a trans-polyisoprenyln-PP+diphosphate
A trans-polyisoprenyln-PP is converted to a trans-polyisoprenyln-PP by enzymatic activity of polyprenyl synthetase.
Equation: a trans-polyisoprenyln-PP + IPPP → a trans-polyisoprenyln-PP + PPi
Compartment: plastid stroma
Enzyme or catalyst: polyprenyl synthetase, transferase activity, transferring alkyl or aryl (other than methyl) groups (EC 2.5, 2.5.1)
Where:
  polyprenyl synthetase = any of polyprenyl synthetase (LOC_OS05G50550.1) (SPS2), polyprenyl synthetase (LOC_OS12G17320.1) (SPS3)

Genes (16): LOC4324245, LOC_OS01G50050.1, LOC_OS08G09370.1, LOC_Os04g56230, LOC_Os05g14580, Os02g0668100, Os04g0657100, Os05g0413400, Os05g0543400, Os06g0167400, Os07g0546000, Os07g0580900, Os07g0607700, SPS1, SPS2, SPS3

Name of the pathway: Polyisoprenoid biosynthesis
Plant Reactome R-OSA-1119367; GO: isoprenoid biosynthetic process (GO:0008299)

Part of: Secondary metabolism

polyisoprenoid biosynthesis
Developed by Gramene.org